Hexanoate (cpd01113) in ModelSEED biochemistry

formula C6H11O2, charge -1, mass 115.0; SMILES CCCCCC(=O)[O-]; InChIKey FUZZWVXGSFPDMH-UHFFFAOYSA-M

Synonyms: 1-hexanoate; 1-pentacarboxylate; 1-pentanecarboxylate; CH3-[CH2]4-COO(-); Hexanoate (n-C6:0); Hexanoic acid; Hexylic acid; a hexonic acid

KEGG C01585; MetaCyc HEXANOATE; ChEBI 17120; BiGG hxa

Formed in:
- H2O + N-Methylhexanamide <=> Methanamine + Hexanoate (rxn02584, EC 3.5.1.39)
- H2O + Hexanoyl-CoA => CoA + H+ + Hexanoate (rxn08446)
- H+ [outside] + Hexanoate [outside] <=> H+ [inside] + Hexanoate [inside] (rxn08714)
- Hexanoate [inside] <=> Hexanoate [outside] (rxn08732)
- H2O + NAD + hexanal => NADH + 2 H+ + Hexanoate (rxn09973, EC 1.2.1.5)
- H+ [outside] + Hexanoate [third compartment] <=> H+ [inside] + Hexanoate [inside] (rxn12393)
- H2O + NADP + 3-Hexenal => NADPH + Hexanoate (rxn36396, EC 1.2.1.5)
- H2O + NAD + 3-Hexenal => NADH + Hexanoate (rxn36397, EC 1.2.1.5)
- H2O + NADP + hexanal => NADPH + 2 H+ + Hexanoate (rxn36648, EC 1.2.1.5)
- H2O + NADP + Leaf aldehyde => NADPH + Hexanoate (rxn36649, EC 1.2.1.5)
- H2O + NAD + Leaf aldehyde => NADH + Hexanoate (rxn36650, EC 1.2.1.5)
- H2O + N-hexanoyl-sphinganine <=> Sphinganine + Hexanoate (rxn50899)
- H2O + trihexanoylglycerol => H+ + Hexanoate + 2,3-dihexanoyl-sn-glycerol (rxn51212)
- H2O + N-(hexanoyl)sphing-4-enine <=> Sphingoid + Hexanoate (rxn51362)
- H2O + a hexanoate ester <=> Alcohol + H+ + Hexanoate (rxn52452)
- H2O + 1-hexanoyl-2-acyl-sn-glycero-3-phosphocholine <=> H+ + Hexanoate + a 2-acyl-sn-glycero-3-phosphocholine (rxn53512)
- H2O + 1-octadecanoyl-2-hexanoyl-sn-glycero-3-phosphocholine => H+ + Hexanoate + 1-18:0-lysoPC (rxn53706)
- H2O + O2 + hexanal => H2O2 + H+ + Hexanoate (rxn54582)
Consumed in:
- ATP [inside] + CoA [inside] + H+ [inside] + Hexanoate [outside] <=> PPi [inside] + AMP [inside] + H+ [outside] + Hexanoyl-CoA [inside] (rxn08456, EC 6.2.1.3)
- Acetyl-CoA + Hexanoate <=> Acetate + Hexanoyl-CoA (rxn08733, EC 2.8.3.8)
- ATP + CoA + Hexanoate <=> PPi + AMP + Hexanoyl-CoA (rxn12288)
- ATP + Hexanoate + ACP <=> PPi + AMP + H+ + Hexanoyl-ACP (rxn45640)
- ATP + NADPH + H+ + Hexanoate <=> NADP + PPi + AMP + hexanal (rxn56628)